Organism: Mycobacterium leprae (strain TN)

Sub-pathway: riboflavin from 2-hydroxy-3-oxobutyl phosphate and 5-amino-6-(D-ribitylamino)uracil
Step 1 of 2: 6,7-dimethyl-8-ribityllumazine synthase, gene ribH (ML0560), UniProt Q9CCP3, EC 2.5.1.78
  (2S)-2-hydroxy-3-oxobutyl phosphate + 5-amino-6-(D-ribitylamino)uracil = 6,7-dimethyl-8-(1-D-ribityl)lumazine + phosphate + 2 H2O + H(+) [RHEA:26152]
  Evidence for the pathway: by sequence model

Pathway: riboflavin biosynthesis (cofactor biosynthesis) in Mycobacterium leprae (strain TN).
